physcione
organism not stated, Comparative Toxicogenomics Database, MeSH C008905

Interactions in context:
- physcione inhibits the reaction [APP protein alternative form binds to APP protein alternative form] (PMID 25938872)

Effects on cell and tissue processes:
- physcione results in increased negative regulation of amyloid-beta formation (PMID 25938872)
